SMAD2/STAT3/EP300
Type: complex
Organism: Homo sapiens
Identifier: SIGNOR-C203
Members: STAT3, EP300, SMAD2

Targets:
SMAD2/STAT3/EP300 (complex) up-regulates RORC. PMID 26194464
SMAD2/STAT3/EP300 (complex) up-regulates IL17A by transcriptional regulation. PMID 26194464